Regulon: HutC regulon
Species: Rhizobium sp. NGR234
Database: RegPrecise 3
Biological process: Histidine utilization
Effector: cis-Urocanic acid
Regulator family: GntR/Others
Regulator locus tag: NGR_b23610, NGR_c27380
Regulog: HutC - Rhizobiales
Regulator type: Transcription factor
Regulation mode: repressor
Size: 11 genes in 3 operons
Method: comparative genomics reconstruction; positions are relative to the first gene's start codon

Regulated operons:
- hutF-hutX-hutW-hutV-hutH2-hutD. Site: TAGTTCCATATACAACCA at -34 (score 4.4). Genes: hutF (NGR_c27390): Formiminoglutamic iminohydrolase (EC 3.5.3.13); hutX (NGR_c27400): Histidine ABC transporter, histidine-binding protein (TC 3.A.1); hutW (NGR_c27410): Histidine ABC transporter, permease protein (TC 3.A.1); hutV (NGR_c27420): Histidine ABC transporter, ATP-binding protein (TC 3.A.1); hutH2 (NGR_c27430): Histidine ammonia-lyase (EC 4.3.1.3); hutD (NGR_c27440): Conserved hypothetical protein related to histidine degradation.
- hutI-hutH-hutG-hutU. Site: ATTATGTATATACATTAT at -42 (score 5.2). Genes: hutI (NGR_b13270): Imidazolonepropionase (EC 3.5.2.7); hutH (NGR_b13260): Histidine ammonia-lyase (EC 4.3.1.3); hutG (NGR_b13250): N-formylglutamate deformylase (EC 3.5.1.68); hutU (NGR_b13240): Urocanate hydratase (EC 4.2.1.49).
- hutC. Site: TGGTTGTATATGGAACTA at 1 (score 4.4). Genes: hutC (NGR_c27380): Histidine utilization repressor, GntR family.
